Mir218-1 (MGI:MGI:3618751)
Organism: Mus musculus
Type: Gene Ontology causal activity model

Annotated activities:
- Mir218-1 acts causally upstream of or within regulation of endothelial cell migration [PMID 20947829]
- Mir218-1 acts causally upstream of or within retina vasculature development in camera-type eye [PMID 20947829]
- Mir218-1 acts causally upstream of or within long-term synaptic potentiation [PMID 25858512]
- Mir218-1 acts causally upstream of or within negative regulation of gene expression [PMID 20947829]
- Mir218-1 acts causally upstream of or within Roundabout signaling pathway [PMID 20947829]